TNP1 (Homo sapiens): relations recorded in Comparative Toxicogenomics Database
This database curates links between chemicals and genes. Its gene-to-gene pairs are inferred by rule, often only because both genes are linked to the same chemical, so the cited papers may not show a direct effect.

TNP1 is affected by 3,3',4,4'-tetrachlorobiphenyl [PMID 20638727]; CGP 52608 [PMID 28238834]; aflatoxin B1 [PMID 27153756]; benzo[a]pyrene [PMID 27901495]; uranium atom [PMID 15672453]; valproic acid [PMID 25979313].
TNP1 is in a complex with RORA.